Curated chemical-gene interactions, Comparative Toxicogenomics Database
Organism: organism not stated

Interactions in context:
- the compound binds to and results in decreased activity of HTR2C protein (PMID 15542624)

Compound: norclozapine (MeSH C058272)
